PYR/PYL/RCAR Receptors Play a Vital Role in the Abscisic-Acid-Dependent Responses of Plants to External or Internal Stimuli
PYR/PYL/RCAR Receptors Play a Vital Role in the Abscisic-Acid-Dependent Responses of Plants to External or Internal Stimuli. Justyna Fidler, et al. Cells. 2022 Apr;11(8):1352. PMC9028234, F1

The core components of the ABA signaling pathway. PYR/PYL/RCAR: pyrabactin resistance/pyrabactin resistance-like/regulatory component of ABA receptors, PP2C: type 2C protein phosphatase (negative regulator), SnRK2: sucrose non-fermenting 1 (SNF1)-related protein kinase 2 (positive regulator), ABF/AREB: ABA-responsive element binding factor/protein, P: phosphorylation. (Modified from []).
